Mexiletine
Homo sapiens, Comparative Toxicogenomics Database, MeSH D008801

Mexiletine results in decreased activity of protein:
- KCNH2 (PMID 24052561)

Mexiletine binds to protein:
- SCN5A (PMID 22848561)

Mexiletine results in increased expression of mRNA:
- TMPRSS2 (PMID 32808185)

Interactions in context:
- [IL6 protein co-treated with IL1A protein co-treated with TNF protein co-treated with lipopolysaccharide, Escherichia coli O111 B4] results in increased susceptibility to Mexiletine (PMID 19362101)
- Mexiletine inhibits the reaction [decamethrin results in increased activity of SCN10A protein] (PMID 16325806)
- SCN9A mRNA SNP results in increased susceptibility to Mexiletine (PMID 19162012)

Effects on cell and tissue processes:
- Mexiletine results in decreased heart contraction, in Myocytes, Cardiac (PMID 32446838)
- Mexiletine results in increased regulation of blood pressure, in Cardiovascular System (PMID 1951002)
- Mexiletine results in increased vasoconstriction (PMID 1951002)
